MNXR132559: reaction in the MetaNetX namespace

Reaction: Phe-Met-Arg-Phe (MNXM168861) + NH4(+) (MNXM729302) = Phe-Met-Arg-Phe-NH2 (MNXM168862) + H2O (WATER)
Not balanced or not checked.
Compounds:
- Phe-Met-Arg-Phe (MNXM168861; sabiorkM:29760), C29H41N7O5S, charge 0, SMILES CSCCC(N=C(O)C(N)CC1=CC=CC=C1)C(O)=NC(CCCNC(=N)N)C(O)=NC(CC1=CC=CC=C1)C(=O)O
- NH4(+) (MNXM729302; chebi:28938), H4N, charge 1, SMILES [H][N+]([H])([H])[H]
- Phe-Met-Arg-Phe-NH2 (MNXM168862; sabiorkM:29761)
- H2O (WATER; mnx:WATER), H2O, charge 0, SMILES [H]O[H]
EC numbers: 3.4.21

The same reaction in each source database:
- SABIO-RK 14031: H2O + Phe-Met-Arg-Phe-NH2 = NH3 + Phe-Met-Arg-Phe
